NFIA (nuclear factor I A)
Homo sapiens, CollecTRI2

Regulator class: DNA-binding transcription factor
Content: signed links from curated resources and from text mining of abstracts (ExTRI2); counts in brackets are statements of an increase or a decrease

Activated targets (39):
- UGT1A1 (UDP glucuronosyltransferase family 1 member A1): ExTRI2; PMID 16169882
- BCL2 (BCL2 apoptosis regulator): ExTRI2; PMID 31486215
- EPHA5 (EPH receptor A5): SIGNOR (2 up, 0 down); PMID 31838646
- NEUROD1 (neuronal differentiation 1): ExTRI2, SIGNOR (2 up, 0 down); PMID 31838646, 25982323
- MIR223 (microRNA 223): ExTRI2; PMID 16325577
- PCK2 (phosphoenolpyruvate carboxykinase 2, mitochondrial): TRRUST, GEREDB; PMID 10085123
- SYN1 (synapsin I): ExTRI2; PMID 19658195
- NEUROD4 (neuronal differentiation 4): SIGNOR (2 up, 0 down); PMID 31838646
- ABCA1 (ATP binding cassette subfamily A member 1): ExTRI2; PMID 30639037
- SLC1A3 (solute carrier family 1 member 3): ExTRI2; PMID 17178400
- CDH2 (cadherin 2): ExTRI2; PMID 37315400
- TH (tyrosine hydroxylase): ExTRI2 (4 up, 0 down); PMID 1970292, 1682136
- MYOD1 (myogenic differentiation 1): SIGNOR (2 up, 0 down); PMID 32991581
- CTNNB1 (catenin beta 1): ExTRI2; PMID 37315400
- CD69 (CD69 molecule): ExTRI2; PMID 21602176
- ROBO1 (roundabout guidance receptor 1): SIGNOR (2 up, 0 down); PMID 31838646
- B3GAT2 (beta-1,3-glucuronyltransferase 2): ExTRI2; PMID 27681103
- EPHA8 (EPH receptor A8): SIGNOR (2 up, 0 down); PMID 31838646
- HES5 (hes family bHLH transcription factor 5): ExTRI2; PMID 17178400
- CEBPD (CCAAT enhancer binding protein delta): GEREDB; PMID 9325160
- SULT1A1 (sulfotransferase family 1A member 1): ExTRI2; PMID 24393253
- EPHA4 (EPH receptor A4): SIGNOR (2 up, 0 down); PMID 31838646
- ITGAM (integrin subunit alpha M): ExTRI2; PMID 26329426
- BCL11A (BCL11 transcription factor A): ExTRI2; PMID 35618846
- GFAP (glial fibrillary acidic protein): ExTRI2, TFactS, GEREDB, NTNU Curated (4 up, 0 down); PMID 12514217, 21690374
- TNFRSF14 (TNF receptor superfamily member 14): GOA; PMID 17010934
- GABRA6 (gamma-aminobutyric acid type A receptor subunit alpha6): ExTRI2, GEREDB; PMID 15466411
- NFIC (nuclear factor I C): ExTRI2; PMID 24393253
- SLIT1 (slit guidance ligand 1): SIGNOR (2 up, 0 down); PMID 31838646
- GSTP1 (glutathione S-transferase pi 1): GEREDB; PMID 9325160
- DBI (diazepam binding inhibitor, acyl-CoA binding protein): ExTRI2; PMID 8964505
- UCP1 (uncoupling protein 1): ExTRI2; PMID 35874098
- NFIX (nuclear factor I X): ExTRI2, SIGNOR (3 up, 0 down); PMID 29106906
- SOX8 (SRY-box transcription factor 8): ExTRI2; PMID 34677001
- TRAF1 (TNF receptor associated factor 1): ExTRI2 (2 up, 0 down); PMID 27994064
- IGFBP2 (insulin like growth factor binding protein 2): ExTRI2 (2 up, 0 down); PMID 28323865
- ARG2 (arginase 2): ExTRI2 (2 up, 0 down); PMID 37775301
- RBFOX3 (RNA binding fox-1 homolog 3): SIGNOR (2 up, 0 down); PMID 31838646
- MYOG (myogenin): SIGNOR (2 up, 0 down); PMID 32991581

Repressed targets (32):
- AKT1 (AKT serine/threonine kinase 1): ExTRI2 (0 up, 3 down); PMID 31178144
- ANOS1 (anosmin 1): SIGNOR (0 up, 2 down); PMID 31838646
- BAX (BCL2 associated X, apoptosis regulator): ExTRI2 (0 up, 2 down); PMID 30721172, 31486215
- CASP3 (caspase 3): ExTRI2; PMID 31486215
- CASP9 (caspase 9): ExTRI2; PMID 31486215
- CCL2 (C-C motif chemokine ligand 2): ExTRI2, CytReg (1 up, 1 down); PMID 16206198, 37487068
- CDKN1A (cyclin dependent kinase inhibitor 1A): ExTRI2, TRRUST, DoRothEA_A (0 up, 7 down); PMID 17130157, 23946414, 24305710, 26259914
- CSF1R (colony stimulating factor 1 receptor): ExTRI2 (0 up, 2 down); PMID 19059913
- CYP2A13 (cytochrome P450 family 2 subfamily A member 13): ExTRI2; PMID 15123731
- DDIT3 (DNA damage inducible transcript 3): ExTRI2, TFactS; PMID 30721172
- ETV5 (ETS variant transcription factor 5): SIGNOR (0 up, 2 down); PMID 31838646
- FOXO6 (forkhead box O6): SIGNOR (0 up, 2 down); PMID 31838646
- GAS6 (growth arrest specific 6): SIGNOR (0 up, 2 down); PMID 31838646
- GATA4 (GATA binding protein 4): ExTRI2; PMID 31714667
- HES1 (hes family bHLH transcription factor 1): ExTRI2, Pavlidis2021 (3 up, 7 down); PMID 20610746, 25435940, 34738458, 33725319
- HGF (hepatocyte growth factor): TFactS, NTNU Curated; PMID 20100814, 10851080
- ID3 (inhibitor of DNA binding 3): SIGNOR (0 up, 2 down); PMID 31838646
- IGF2R (insulin like growth factor 2 receptor): ExTRI2; PMID 31714667
- IL17A (interleukin 17A): ExTRI2 (0 up, 2 down); PMID 34738458
- LDHC (lactate dehydrogenase C): ExTRI2; PMID 11447215
- MAPK1 (mitogen-activated protein kinase 1): ExTRI2 (0 up, 2 down); PMID 31178144
- MAPK8 (mitogen-activated protein kinase 8): ExTRI2; PMID 30721172
- MIB1 (MIB E3 ubiquitin protein ligase 1): ExTRI2 (0 up, 3 down); PMID 30590051
- NPPA (natriuretic peptide A): ExTRI2; PMID 31714667
- PIK3C2B (phosphatidylinositol-4-phosphate 3-kinase catalytic subunit type 2 beta): ExTRI2; PMID 32948616
- POU3F2 (POU class 3 homeobox 2): ExTRI2; PMID 27000654
- PPARG (peroxisome proliferator activated receptor gamma): ExTRI2; PMID 32991581
- RUNX2 (RUNX family transcription factor 2): ExTRI2 (2 up, 1 down); PMID 35271849
- SERPINE1 (serpin family E member 1): ExTRI2 (0 up, 2 down); PMID 24305710
- SLC12A3 (solute carrier family 12 member 3): ExTRI2; PMID 11352650
- TP53 (tumor protein p53): ExTRI2, TFactS, NTNU Curated, DoRothEA_A (0 up, 2 down); PMID 20100814, 10505791, 10634504, 8816507, 12145335, 24305710
- WNT5A (Wnt family member 5A): SIGNOR (0 up, 2 down); PMID 31838646

Targets with no sign in the literature, given a positive sign by the database's default rules (44):
- ADORA2A (adenosine A2a receptor): TFactS
- ADRA1B (adrenoceptor alpha 1B): TFactS
- AFP (alpha fetoprotein): TFactS
- ALB (albumin): ExTRI2, TFactS; PMID 3422457
- ALDH3A1 (aldehyde dehydrogenase 3 family member A1): TFactS
- ALDOA (aldolase, fructose-bisphosphate A): TFactS, DoRothEA_A; PMID 12760745, 9571041
- ARG1 (arginase 1): TFactS
- COL1A2 (collagen type I alpha 2 chain): TFactS
- CSF3R (colony stimulating factor 3 receptor): ExTRI2; PMID 19542302
- CYP1A2 (cytochrome P450 family 1 subfamily A member 2): TFactS; PMID 20100814
- CYP2A6 (cytochrome P450 family 2 subfamily A member 6): TFactS
- F9 (coagulation factor IX): TFactS
- FGF1 (fibroblast growth factor 1): ExTRI2; PMID 25982323
- FN1 (fibronectin 1): TFactS
- FOLH1 (folate hydrolase 1): ExTRI2; PMID 25982323
- GJB1 (gap junction protein beta 1): TFactS
- GJB6 (gap junction protein beta 6): ExTRI2; PMID 25982323
- GOT1 (glutamic-oxaloacetic transaminase 1): TFactS
- HBB (hemoglobin subunit beta): ExTRI2; PMID 19542302
- HEY1 (hes related family bHLH transcription factor with YRPW motif 1): ExTRI2; PMID 30195713
- KLK1 (kallikrein 1): NTNU Curated; PMID 8526898
- MBP (myelin basic protein): TFactS
- MIR107 (microRNA 107): ExTRI2; PMID 17260024
- MT2A (metallothionein 2A): GEREDB; PMID 9325160
- NFIB (nuclear factor I B): ExTRI2; PMID 31838646
- NME1 (NME/NM23 nucleoside diphosphate kinase 1): NTNU Curated; PMID 8854401
- NR3C1 (nuclear receptor subfamily 3 group C member 1): TFactS
- NTSR2 (neurotensin receptor 2): ExTRI2; PMID 25982323
- PCK1 (phosphoenolpyruvate carboxykinase 1): ExTRI2; PMID 1835577
- PFKFB1 (6-phosphofructo-2-kinase/fructose-2,6-biphosphatase 1): TFactS
- PFKFB2 (6-phosphofructo-2-kinase/fructose-2,6-biphosphatase 2): TFactS
- PKLR (pyruvate kinase L/R): TFactS
- RBP1 (retinol binding protein 1): TFactS; PMID 20100814
- RGN (regucalcin): TFactS
- SFTPC (surfactant protein C): ExTRI2; PMID 14645514
- SLC25A5 (solute carrier family 25 member 5): TFactS; PMID 20100814
- SLC2A4 (solute carrier family 2 member 4): TFactS; PMID 20100814
- SPARCL1 (SPARC like 1): ExTRI2; PMID 29087237
- TAT (tyrosine aminotransferase): ExTRI2, TFactS; PMID 2575210
- TDO2 (tryptophan 2,3-dioxygenase): TFactS
- THBS4 (thrombospondin 4): ExTRI2; PMID 31498149
- TKT (transketolase): ExTRI2; PMID 8387156
- TPO (thyroid peroxidase): TFactS; PMID 20100814
- TRPV4 (transient receptor potential cation channel subfamily V member 4): ExTRI2; PMID 37880726
